Phosphatidylethanolamine biosynthesis in Legionella pneumophila subsp. pneumophila (strain Philadelphia 1 / ATCC 33152 / DSM 7513)

Class: Phospholipid metabolism

Sub-pathway: phosphatidylethanolamine from CDP-diacylglycerol
Step 2 of 2: Phosphatidylserine decarboxylase proenzyme, gene psd (lpg2974), UniProt Q5ZRA9, EC 4.1.1.65
  a 1,2-diacyl-sn-glycero-3-phospho-L-serine + H(+) = a 1,2-diacyl-sn-glycero-3-phosphoethanolamine + CO2 [RHEA:20828]
  Cofactors: pyruvate
  Location: Cell membrane; Peripheral membrane protein
  Function: Catalyzes the formation of phosphatidylethanolamine (PtdEtn) from phosphatidylserine (PtdSer).
  Evidence for the pathway: by sequence model
